Caption: PII controls the arginine pathway by NAGK interaction. The arginine synthesis pathway is controlled by PII-dependent activation of the rate-limiting step, the N-acetyl glutamate kinase (NAGK) reaction. Under nitrogen sufficient, low 2-OG conditions, two PII trimers (in ATP complex) symmetrically associate with the hexameric NAGK (PDB entry 2V5H) to activate the reaction and to tune down arginine feedback inhibition. This allows increased flux towards arginine, which then may be used also to store excess nitrogen in form of cyanopyhcin (for details see text). Under nitrogen-limiting conditions, the increasing 2-OG levels lead to dissociation of the complex. Free NAGK is highly sensitive towards arginine-feedback inhibition. Subsequent phosphorylation of PII robustly prevents further NAGK interaction, unless PII becomes dephosphorylated again in response to sustained nitrogen excess conditions.
Paper: Carbon/nitrogen homeostasis control in cyanobacteria. Karl Forchhammer, et al. FEMS Microbiol Rev. 2020 Jan;44(1):33-53. PMC8042125, F3
Pathway figure: PII controls the arginine pathway by NAGK interaction
